Compound: 5-Fluorocyclohexadiene-cis,cis-1,2-diol-1-carboxylate
KEGG compound C16479

## Properties
- Formula: C7H7FO4
- Exact mass: 174.0328
- Mol weight: 174.13

## Reactions
- 3-Fluorobenzoate + NADH + H+ + Oxygen <=> 5-Fluorocyclohexadiene-cis,cis-1,2-diol-1-carboxylate + NAD+ (R08109, EC 1.14.12.10)
- 5-Fluorocyclohexadiene-cis,cis-1,2-diol-1-carboxylate + NAD+ <=> 4-Fluorocatechol + NADH + CO2 + H+ (R08112, EC 1.3.1.25)

## Pathways
- Fluorobenzoate degradation (map00364)
- Metabolic pathways (map01100)
- Microbial metabolism in diverse environments (map01120)
- Degradation of aromatic compounds (map01220)

## Cross-references
- PubChem: 47205775
- ChEBI: 80521
- J-GLOBAL: J2.802.675G
